MNXR157236: Fatty acid enoyl isomerase FabM reaction

Reaction: Cis Hexadec 2 enoyl acyl carrier protein (MNXM1091691) = Trans Hexadec 2 enoyl acyl carrier protein (MNXM1091733)
Not balanced or not checked.
Compounds:
- Cis Hexadec 2 enoyl acyl carrier protein (MNXM1091691; biggM:2chdeacp)
- Trans Hexadec 2 enoyl acyl carrier protein (MNXM1091733; biggM:2thdeacp)

The same reaction in each source database:
- BiGG FABM1 (Fatty acid enoyl isomerase FabM reaction): Cis Hexadec 2 enoyl acyl carrier protein = Trans Hexadec 2 enoyl acyl carrier protein
